# SNAI1 (snail family transcriptional repressor 1)

Organism: Homo sapiens
Source: TRRUST v2
Content: regulatory links found by sentence-based text mining and checked by hand

Activated targets (1):
- HBEGF (heparin binding EGF like growth factor): PMID 22641673

Repressed targets (6):
- CDH1 (cadherin 1): PMID 12579345, 15311212, 16424022, 16502042, 16617148, 16804902, 19179606, 19874710, 19893985, 20053763, 21081648, 21796367
- CLDN3 (claudin 3): PMID 19874710
- CXADR (CXADR cell adhesion molecule): PMID 10487759
- PEBP1 (phosphatidylethanolamine binding protein 1): PMID 18477483, 19538137
- THBS1 (thrombospondin 1): PMID 19874710
- VDR (vitamin D receptor): PMID 15322538, 16804902, 20138990

Targets, direction not stated (3):
- CDH2 (cadherin 2): PMID 21796367
- SNAI1 (snail family transcriptional repressor 1): PMID 16617148
- FN1 (fibronectin 1): PMID 22223884
